Multiple routes toward synthesis of menaquinone in bacteria
Structural and Biochemical Characterization of Chlamydia trachomatis Hypothetical Protein CT263 Supports That Menaquinone Synthesis Occurs through the Futalosine Pathway. Michael L. Barta, et al. J Biol Chem. 2014 Nov 14;289(46):32214-32229. PMC4231696, F1

Multiple routes toward synthesis of menaquinone in bacteria. The traditional route of menaquinone biosynthesis has been extensively characterized in E. coli and involves seven Men family enzymes (upper). The futalosine route diverges in the first two steps as indicated by blue and red coloring for routes described in Streptomyces coelicolor/Thermus thermophilus and C. jejuni/H. pylori, respectively. Menaquinone biosynthesis in C. trachomatis (CT) is predicted to function with the genes for each step indicated (lower; numbered boxes). The yellow-boxed reaction represents the reaction catalyzed by CT263 studied herein. The gray-boxed genes represent ubi/men homologs with predicted prenylation (CT219), methylation (CT428), and decarboxylation activity (CT085 and CT220) that could function in the final steps of menaquinone synthesis.
